Variant: GRIA1 mutation
KEGG variant 2890v2, Homo sapiens
Type: Loss of function
Gene: GRIA1  glutamate receptor 1 isoform 1 precursor

Variations
mutations; OmimVar: 138248

Networks
Cytoskeleton in neurons (nt06541)
Neuroactive ligand signaling (nt06544)

Diseases
Autosomal recessive intellectual developmental disorder (H00768)

References
Ismail V et al. Identification and functional evaluation of GRIA1 missense and truncation variants in individuals with ID: An emerging neurodevelopmental syndrome. Am J Hum Genet 109:1217-1241 (2022) doi:10.1016/j.ajhg.2022.05.009
